One subsystem of papla-GEM, a genome-scale metabolic model of Papiliotrema laurentii: 2 reactions and 3 genes.

- beta-D-mannosyldiacetylchitobiosyldiphosphodolichol + GDP-alpha-D-mannose → alpha-D-mannosyl-beta-D-mannosyldiacetylchitobiosyldiphosphodolichol + GDP + H+ in the Golgi. alpha 1,2-mannosyltransferase (EC 2.4.1.-), encoded by PAPLA_03795.
- dolichyl D-mannosyl phosphate → dolichyl phosphate + H+ + mannan in the endoplasmic reticulum. dolichyl-phosphate-mannose--protein mannosyltransferase (EC 2.4.1.109), encoded by PAPLA_02436 or PAPLA_02894.

Subsystem: Other types of O-glycan biosynthesis